# Atf1 (activating transcription factor 1)

Organism: Mus musculus
Source: TRRUST v2
Content: regulatory links found by sentence-based text mining and checked by hand

Activated targets (1):
- Hspa5 (heat shock protein family A (Hsp70) member 5): PMID 12871976

Targets, direction not stated (3):
- Nudt1 (nudix hydrolase 1): PMID 11314867
- Thbs1 (thrombospondin 1): PMID 9371503
- Cebpb (CCAAT/enhancer binding protein beta): PMID 14593102
